geranoyl-CoA carboxylase
EC 6.4.1.5
Class: Ligases > Forming carbon-carbon bonds > Ligases that form carbon-carbon bonds (only sub-subclass identified to date)
Systematic name: geranoyl-CoA:carbon-dioxide ligase (ADP-forming)
Also called: geranoyl coenzyme A carboxylase; geranyl-CoA carboxylase

## Reaction
- ATP + geranoyl-CoA + HCO3- = ADP + phosphate + 3-(4-methylpent-3-en-1-yl)pent-2-enedioyl-CoA

## Reactions in KEGG
- ATP + Geranoyl-CoA + HCO3- <=> ADP + Orthophosphate + 3-(4-Methylpent-3-en-1-yl)pent-2-enedioyl-CoA (R03494)

## Substrates
- ATP; geranoyl-CoA; HCO3-

## Products
- ADP; phosphate; 3-(4-methylpent-3-en-1-yl)pent-2-enedioyl-CoA

## Pathways
- Pinene, camphor and geraniol degradation (map00907)
- Microbial metabolism in diverse environments (map01120)

## Comment
- A biotinyl-protein. Also carboxylates dimethylpropenoyl-CoA and farnesoyl-CoA.

## Orthologs
- geranyl-CoA carboxylase alpha subunit (atuF, K13777)
- geranyl-CoA carboxylase beta subunit (atuC, K13778)

## History
- EC 6.4.1.5 created 1972

## References
- SEUBERT W et al. [STUDIES ON THE BACTERIAL DEGRADATION OF ISOPRENOID COMPOUNDS. III. PURIFICATION AND PROPERTIES OF GERANYL CARBOXYLASE.] Biochem Z 338:265-75 (1963) PMID:14087299
